Vitamin D synthesis pathway
Vitamin D and Cardiovascular Diseases: From Physiology to Pathophysiology and Outcomes. Matteo Nardin, et al. Biomedicines. 2024 Apr;12(4). PMC11048686, F1

Vitamin D synthesis pathway. The figure depicts the synthesis of vitamin D and its metabolites derived by ergosterol and cholesterol. CYP24A1 = cytochrome P450 family 24 subfamily A member 1, also named 25(OH)-D 24-hydroxylase; CYP27A1 = cytochrome P450 family 27 subfamily A member 1, also named sterol 27-hydroxylase; CYP27B1 = cytochrome P450 family 27 subfamily B member 1, also named 25(OH)-D 1α-hydroxylase; CYP2R1 = cytochrome P450 family 2 subfamily R member 1, also named vitamin D 25-hydroxylase; DBP = vitamin D binding protein; UVB = ultraviolet B; VDR = vitamin D receptor

Text mining of the figure suggests these Homo sapiens genes: DBP, CYP2R1, CYP27A1, CYP27B1, VDR, CYP24A1
